Category: Little
Organism: Homo sapiens
Source: UniProt tissue, tissue

Members (18):
ARL6IP4, CDC42BPA, CTF1, ECM1, ELOVL4, FEZF1, IFT74, LAMA5, LPAR1, LPAR2, MACIR, PI4KA, POU5F2, RAD51AP1, SSX2IP, SUGCT, USP15, VIM